de(cyclohexane-1-carbonyl)-thiazinotrienomycin E (cpd46243) in ModelSEED biochemistry

formula C31H42N3O6S, charge 1, mass 584.749; SMILES CO[C@H]1/C=C/C=C/C=C/C[C@H](OC(=O)[C@@H](C)[NH3+])[C@H](C)[C@@H](O)/C(C)=C\CCc2cc(cc3c2SCC(=O)N3)NC(=O)C1; InChIKey ZAHBZKDHESXOLF-FTRMBGFOSA-O

MetaCyc CPD-22115

Formed in:
- de(cyclohexane-1-carbonyl-D-alanyl)-thiazinotrienomycin E + a D-alanyl-[D-alanyl carrier protein] <=> ACP + de(cyclohexane-1-carbonyl)-thiazinotrienomycin E (rxn57489)
Consumed in:
- Cyclohexane-1-carboxyl-CoA + de(cyclohexane-1-carbonyl)-thiazinotrienomycin E => CoA + H+ + thiazinotrienomycin E (rxn58489)